Organism: Homo sapiens

Receptors in cell-cell communication lists:
1. TNFRSF13C (Tumor necrosis factor receptor superfamily member 13C): listed by Baccin 2019 (via LIANA), CellCall (via LIANA), CellChatDB (via LIANA), CellChatDB v2, CellPhoneDB (via LIANA), CellPhoneDB v5, CellTalkDB, Cellinker (via LIANA), ConnectomeDB2025, EMBRACE (via LIANA), Guide to Pharmacology (via LIANA), HPMR (via LIANA), ICELLNET (via LIANA), ICELLNET v2, LIANA consensus, LRdb, NicheNet v1, NicheNet v2, OmniPath ligrecextra, Qiao 2014, Ramilowski 2015, connectomeDB2020, iTALK; BAFF signalling; secreted signaling; KEGG: hsa04060; Signaling by Tumor necrosis factor; ligand-receptor; Cytokine: TNF; plasma membrane; secreted ligand; literature supported; stimulation; PMID 11239407, 15851487, 12721620, 11509692, 12571250, 15644327, 12755599, 22505257, 12715002
2. TNFRSF13B (Tumor necrosis factor receptor superfamily member 13B): listed by Baccin 2019 (via LIANA), CellChatDB (via LIANA), CellChatDB v2, CellPhoneDB (via LIANA), CellPhoneDB v5, CellTalkDB, Cellinker (via LIANA), ConnectomeDB2025, EMBRACE (via LIANA), Guide to Pharmacology (via LIANA), ICELLNET (via LIANA), ICELLNET v2, LIANA consensus, LRdb, NicheNet v1, NicheNet v2, OmniPath ligrecextra, Qiao 2014, Ramilowski 2015, connectomeDB2020, iTALK; BAFF signalling; secreted signaling; KEGG: hsa04060; Signaling by Tumor necrosis factor; ligand-receptor; Cytokine: TNF; plasma membrane; secreted ligand; literature supported; stimulation; PMID 11239407, 10956646, 10801128, 10880535, 17145710
3. TNFRSF17 (Tumor necrosis factor receptor superfamily member 17): listed by Baccin 2019 (via LIANA), CellChatDB (via LIANA), CellChatDB v2, CellPhoneDB (via LIANA), CellPhoneDB v5, CellTalkDB, Cellinker (via LIANA), ConnectomeDB2025, EMBRACE (via LIANA), Guide to Pharmacology (via LIANA), ICELLNET (via LIANA), ICELLNET v2, LIANA consensus, LRdb, NicheNet v1, NicheNet v2, OmniPath ligrecextra, Qiao 2014, Ramilowski 2015, connectomeDB2020, iTALK; BAFF signalling; secreted signaling; KEGG: hsa04060; Signaling by Tumor necrosis factor; ligand-receptor; Cytokine: TNF; plasma membrane; secreted ligand; literature supported; stimulation; PMID 11239407, 10973284, 10908663, 10801128, 12571250, 12721620, 17145710
4. CD40 (Tumor necrosis factor receptor superfamily member 5): listed by CellPhoneDB (via LIANA), CellTalkDB, LIANA consensus; PMID 32103204
5. TFRC (Transferrin receptor protein 1): listed by CellPhoneDB (via LIANA), CellTalkDB, LIANA consensus; PMID 32103204
6. HLA-DPB1 (HLA class II histocompatibility antigen, DP beta 1 chain): listed by CellPhoneDB (via LIANA), LIANA consensus
7. ITGA7 (Integrin alpha-7): listed by NicheNet v1; predicted
8. ITGB1 (Integrin beta-1): listed by NicheNet v1; predicted
9. TRAF2 (TNF receptor-associated factor 2): listed by NicheNet v1; predicted

Ligand: TNFSF13B
Protein name: Tumor necrosis factor ligand superfamily member 13B